EC 1.2.7.9: 2-oxoglutarate ferredoxin oxidoreductase (BRENDA)
Class: Oxidoreductases > Acting on the aldehyde or oxo group of donors > With an iron-sulfur protein as acceptor
deleted, identical to EC 1.2.7.3, 2-oxoglutarate synthase